protein phosphatase 1 regulatory subunit 37
KEGG ortholog K17576
Symbol: PPP1R37, LRRC68

Functional classification:
KEGG Orthology (KO) > Brite Hierarchies > Protein families: metabolism > Protein phosphatases and associated proteins
Protein phosphatases and associated proteins > Protein serine/threonine phosphatases > Phosphoprotein phosphatases (PPPs) > Protein phosphatase-1 > PP1-interacting proteins (PIPs)

Genes in model organisms:
Homo sapiens (human): PPP1R37
Mus musculus (house mouse): Ppp1r37
Drosophila melanogaster (fruit fly): CG31635
Caenorhabditis elegans (nematode): F28C1.3
Rattus norvegicus (rat): Ppp1r37
Danio rerio (zebrafish): ppp1r37

Cross-references:
GO: 0004864

References:
Hendrickx A et al. Docking motif-guided mapping of the interactome of protein phosphatase-1. Chem Biol 16:365-71 (2009) doi:10.1016/j.chembiol.2009.02.012
